N-(6-(6-chloro-5-(4-fluorophenylsulfonamido)pyridin-3-yl)benzo(d)thiazol-2-yl)acetamide
organism not stated, Comparative Toxicogenomics Database, MeSH C558744

N-(6-(6-chloro-5-(4-fluorophenylsulfonamido)pyridin-3-yl)benzo(d)thiazol-2-yl)acetamide results in decreased activity of protein:
- CDKL2, MTOR, PIK3C3, PRKDC (PMID 21332118)
- PIK3CB, PIK3CD, PIK3CG (PMID 21612232)

N-(6-(6-chloro-5-(4-fluorophenylsulfonamido)pyridin-3-yl)benzo(d)thiazol-2-yl)acetamide results in decreased phosphorylation of protein:
- AKT1 (PMID 21332118)

Interactions in context:
- N-(6-(6-chloro-5-(4-fluorophenylsulfonamido)pyridin-3-yl)benzo(d)thiazol-2-yl)acetamide binds to and results in decreased activity of PIK3CG protein (PMID 21332118)

Effects on cell and tissue processes:
- N-(6-(6-chloro-5-(4-fluorophenylsulfonamido)pyridin-3-yl)benzo(d)thiazol-2-yl)acetamide results in decreased phosphatidylinositol 3-kinase activity (PMID 21714526)
